Reaction catalysed:
- L-galactonate + NADP(+) = aldehydo-D-galacturonate + NADPH + H(+)
Rhea reactions: L-galactonate + NADP(+) = aldehydo-D-galacturonate + NADPH + H(+) (RHEA:26345)
Pathways recorded on its proteins:
- Cofactor biosynthesis; L-ascorbate biosynthesis (1)
- Carbohydrate acid metabolism (1)

Swiss-Prot proteins (2 in 2 organisms):
- Fragaria ananassa (Strawberry) (Fragaria chiloensis x Fragaria virginiana): GALUR (O49133)
- Trichoderma reesei (Filamentous fungus) (Hypocrea jecorina): gar1 (Q3ZFI7)

This is EC 1.1.1.365, D-galacturonate reductase.
Other names: GalUR
Class: Oxidoreductases (EC 1.-.-.-) > Acting on the CH-OH group of donors (EC 1.1.-.-) > With NAD(+) or NADP(+) as acceptor (EC 1.1.1.-)
Comments:
- The enzyme from plants is involved in ascorbic acid (vitamin C) biosynthesis.
- The enzyme from the fungus Trichoderma reesei (Hypocrea jecorina) is involved in a eukaryotic degradation pathway of D-galacturonate.
- It is also active with D-glucuronate and glyceraldehyde.
- Neither enzyme shows any activity with NADH.
- Formerly EC 1.1.1.n9.
